iECO103_1326: genome-scale metabolic model of Escherichia coli O103:H2 str. 12009
A model in the BiGG Models knowledgebase.

The model has 2758 reactions, 1958 metabolites and 1326 genes. Metabolites by compartment: cytosol 1099, periplasm 474, extracellular space 385.

Subsystems (reactions, genes):
- Extracellular exchange: 384, 0
- Transport, Inner Membrane: 325, 241
- Transport, Outer Membrane Porin: 271, 7
- Glycerophospholipid Metabolism: 246, 24
- Cofactor and Prosthetic Group Biosynthesis: 228, 180
- Alternate Carbon Metabolism: 199, 175
- Nucleotide Salvage Pathway: 138, 76
- Cell Envelope Biosynthesis: 132, 50
- Inorganic Ion Transport and Metabolism: 115, 70
- Lipopolysaccharide Biosynthesis / Recycling: 56, 43
- Membrane Lipid Metabolism: 52, 14
- Oxidative Phosphorylation: 49, 89
- Transport, Outer Membrane: 46, 24
- Arginine and Proline Metabolism: 41, 40
- Murein Recycling: 37, 28
- Unassigned: 27, 34
- Purine and Pyrimidine Biosynthesis: 26, 22
- Tyrosine, Tryptophan, and Phenylalanine Metabolism: 23, 24
- tRNA Charging: 22, 23
- Glycolysis/Gluconeogenesis: 22, 31
- Transport Outer Membrane Porin: 21, 6
- Threonine and Lysine Metabolism: 19, 19
- Valine, Leucine, and Isoleucine Metabolism: 16, 15
- Aromatic Acid Breakdown: 16, 17
- Murein Biosynthesis: 15, 10
- Transport: 15, 14
- Citric Acid Cycle: 14, 21
- Methionine Metabolism: 14, 13
- Cysteine Metabolism: 14, 25
- Glycine and Serine Metabolism: 14, 14
- Nitrogen Metabolism: 13, 16
- Reactions with no subsystem: 12, 10
- Pentose Phosphate Pathway: 12, 13
- Pyruvate Metabolism: 11, 28
- Alanine and Aspartate Metabolism: 10, 13
- Histidine Metabolism: 10, 9
- Methylglyoxal Metabolism: 9, 8
- Folate Metabolism: 9, 10
- 4 hydroxyphenylacetate catabolism: 9, 8
- Anaplerotic Reactions: 8, 10
- Intracellular demand: 7, 0
- Glutamate Metabolism: 6, 10
- Transport; Inner Membrane: 6, 1
- Transport Inner Membrane: 5, 2
- Exchange: 5, 6
- Biomass and maintenance functions: 4, 2
- Glyoxylate Metabolism: 4, 4
- Alternate Carbon source: 4, 6
- Lysine Metabolism: 3, 3
- penicillin breakdown: 3, 5
- Lipopolysaccharide Biosynthesis Recycling: 2, 6
- Alternate Carbon metabolism: 1, 2
- Transport Outer Membrane: 1, 5
- Histidine metabolism: 1, 0
- Translation: 1, 1
- Urea Cycle: 1, 3
- Tryptophan metabolism: 1, 1
- Tyrosine metabolism: 1, 1
- Phenylalanine Metabolism: 1, 5
- purine metabolism: 1, 1

Biomass reaction E. coli biomass objective function (iJO1366) - WT - with 53.95 GAM estimate: 0.000223 10-Formyltetrahydrofolate [cytosol] + 0.000223 2-Demethylmenaquinol 8 [cytosol] + 2.5e-05 [2Fe-2S] iron-sulfur cluster [cytosol] + 0.000248 [4Fe-4S] iron-sulfur cluster [cytosol] + 0.000223 5-Methyltetrahydrofolate [cytosol] + 0.000279 Acetyl-CoA [cytosol] + 0.000223 Adenosylcobalamin [cytosol] + 0.499149 L-Alanine [cytosol] + 0.000223 S-Adenosyl-L-methionine [cytosol] + 0.28742 L-Arginine [cytosol] + 0.234232 L-Asparagine [cytosol] + 0.234232 L-Aspartate [cytosol] + 54.12 ATP [cytosol] + 0.000116 Bis-molybdopterin guanine dinucleotide [cytosol] + 2e-06 Biotin [cytosol] + 0.004952 Calcium [cytosol] + 0.000223 Chorismate [cytosol] + 0.004952 Chloride [cytosol] + 0.002944 Cardiolipin (tetrahexadecanoyl, n-C16:0) [periplasm] + 0.00229 Cardiolipin (tetrahexadec-9-enoyl, n-C16:1) [periplasm] + 0.00118 Cardiolipin (tetraoctadec-11-enoyl, n-C18:1) [periplasm] + 0.000168 Coenzyme A [cytosol] + 2.4e-05 Co2+ [cytosol] + 0.008151 Core oligosaccharide lipid A [extracellular space] + 0.129799 CTP [cytosol] + 0.000674 Copper [cytosol] + 0.088988 L-Cysteine [cytosol] + 0.024805 DATP [cytosol] + 0.025612 DCTP [cytosol] + 0.025612 DGTP [cytosol] + 0.024805 DTTP [cytosol] + 0.000223 Enterochelin [cytosol] + 0.000223 Flavin adenine dinucleotide oxidized [cytosol] + 0.006388 Fe2+ [cytosol] + 0.007428 Iron (Fe3+) [cytosol] + 0.255712 L-Glutamine [cytosol] + 0.255712 L-Glutamate [cytosol] + 0.595297 Glycine [cytosol] + 0.154187 Glycogen [cytosol] + 0.000223 Reduced glutathione [cytosol] + 0.209121 GTP [cytosol] + 48.7529 H2O [cytosol] + 0.000223 Heme O [cytosol] + 0.092056 L-Histidine [cytosol] + 0.282306 L-Isoleucine [cytosol] + 0.18569 Potassium [cytosol] + 0.437778 L-Leucine [cytosol] + 3e-06 Lipoate (protein bound) [cytosol] + 0.333448 L-Lysine [cytosol] + 3.1e-05 Malonyl CoA [cytosol] + 0.149336 L-Methionine [cytosol] + 0.008253 Magnesium [cytosol] + 0.000223 5,10-Methylenetetrahydrofolate [cytosol] + 0.000658 Manganese [cytosol] + 7e-06 Molybdate [cytosol] + 7e-06 Molybdopterin cytosine dinucleotide [cytosol] + 7e-06 Molybdopterin guanine dinucleotide [cytosol] + 0.000223 Menaquinol 8 [cytosol] + 0.001345 Two linked disacharide tripeptide murein units (uncrosslinked, middle of chain) [periplasm] + 0.000605 Two disacharide linked murein units, tripeptide crosslinked tetrapeptide (A2pm->D-ala) (middle of chain) [periplasm] + 0.005381 Two linked disacharide tetrapeptide murein units (uncrosslinked, middle of chain) [periplasm] + 0.005448 Two disacharide linked murein units, tetrapeptide corsslinked tetrapeptide (A2pm->D-ala) (middle of chain) [periplasm] + 0.000673 Three disacharide linked murein units (tetrapeptide crosslinked tetrapeptide (A2pm->D-ala) & tetrapeptide corsslinked tetrapeptide (A2pm->D-ala)) (middle of chain) [periplasm] + 0.001787 Nicotinamide adenine dinucleotide [cytosol] + 4.5e-05 Nicotinamide adenine dinucleotide - reduced [cytosol] + 0.000112 Nicotinamide adenine dinucleotide phosphate [cytosol] + 0.000335 Nicotinamide adenine dinucleotide phosphate - reduced [cytosol] + 0.012379 Ammonium [cytosol] + 0.000307 Nickel [cytosol] + 0.012366 Phosphatidylethanolamine (dihexadecanoyl, n-C16:0) [cytosol] + 0.031798 Phosphatidylethanolamine (dihexadecanoyl, n-C16:0) [periplasm] + 0.009618 Phosphatidylethanolamine (dihexadec-9enoyl, n-C16:1) [cytosol] + 0.024732 Phosphatidylethanolamine (dihexadec-9enoyl, n-C16:1) [periplasm] + 0.004957 Phosphatidylethanolamine (dioctadec-11-enoyl, n-C18:1) [cytosol] + 0.012747 Phosphatidylethanolamine (dioctadec-11-enoyl, n-C18:1) [periplasm] + 0.005707 Phosphatidylglycerol (dihexadecanoyl, n-C16:0) [cytosol] + 0.004892 Phosphatidylglycerol (dihexadecanoyl, n-C16:0) [periplasm] + 0.004439 Phosphatidylglycerol (dihexadec-9-enoyl, n-C16:1) [cytosol] + 0.003805 Phosphatidylglycerol (dihexadec-9-enoyl, n-C16:1) [periplasm] + 0.002288 Phosphatidylglycerol (dioctadec-11-enoyl, n-C18:1) [cytosol] + 0.001961 Phosphatidylglycerol (dioctadec-11-enoyl, n-C18:1) [periplasm] + 0.180021 L-Phenylalanine [cytosol] + 0.000223 Protoheme [cytosol] + 0.214798 L-Proline [cytosol] + 0.03327 Putrescine [cytosol] + 0.000223 Pyridoxal 5'-phosphate [cytosol] + 0.000223 Ubiquinol-8 [cytosol] + 0.000223 Riboflavin [cytosol] + 0.209684 L-Serine [cytosol] + 0.000223 Siroheme [cytosol] + 0.004126 Sulfate [cytosol] + 0.006744 Spermidine [cytosol] + 9.8e-05 Succinyl-CoA [cytosol] + 0.000223 5,6,7,8-Tetrahydrofolate [cytosol] + 0.000223 Thiamine diphosphate [cytosol] + 0.246506 L-Threonine [cytosol] + 0.055234 L-Tryptophan [cytosol] + 0.133993 L-Tyrosine [cytosol] + 5.5e-05 Undecaprenyl diphosphate [cytosol] + 0.140101 UTP [cytosol] + 0.411184 L-Valine [cytosol] + 0.000324 Zinc [cytosol] => 53.95 ADP [cytosol] + 53.95 H+ [cytosol] + 53.9459 Phosphate [cytosol] + 0.749831 Diphosphate [cytosol]

Biomass reaction E. coli biomass objective function (iJO1366) - core - with 53.95 GAM estimate: 0.000223 10-Formyltetrahydrofolate [cytosol] + 2.6e-05 [2Fe-2S] iron-sulfur cluster [cytosol] + 0.000223 2-Octaprenyl-6-hydroxyphenol [cytosol] + 0.00026 [4Fe-4S] iron-sulfur cluster [cytosol] + 0.513689 L-Alanine [cytosol] + 0.000223 S-Adenosyl-L-methionine [cytosol] + 0.295792 L-Arginine [cytosol] + 0.241055 L-Asparagine [cytosol] + 0.241055 L-Aspartate [cytosol] + 54.1248 ATP [cytosol] + 0.000122 Bis-molybdopterin guanine dinucleotide [cytosol] + 2e-06 Biotin [cytosol] + 0.005205 Calcium [cytosol] + 0.005205 Chloride [cytosol] + 0.000576 Coenzyme A [cytosol] + 2.5e-05 Co2+ [cytosol] + 0.133508 CTP [cytosol] + 0.000709 Copper [cytosol] + 0.09158 L-Cysteine [cytosol] + 0.026166 DATP [cytosol] + 0.027017 DCTP [cytosol] + 0.027017 DGTP [cytosol] + 0.026166 DTTP [cytosol] + 0.000223 Flavin adenine dinucleotide oxidized [cytosol] + 0.006715 Fe2+ [cytosol] + 0.007808 Iron (Fe3+) [cytosol] + 0.26316 L-Glutamine [cytosol] + 0.26316 L-Glutamate [cytosol] + 0.612638 Glycine [cytosol] + 0.215096 GTP [cytosol] + 48.6015 H2O [cytosol] + 0.094738 L-Histidine [cytosol] + 0.290529 L-Isoleucine [cytosol] + 0.195193 Potassium [cytosol] + 0.019456 KDO(2)-lipid IV(A) [extracellular space] + 0.450531 L-Leucine [cytosol] + 0.343161 L-Lysine [cytosol] + 0.153686 L-Methionine [cytosol] + 0.008675 Magnesium [cytosol] + 0.000223 5,10-Methylenetetrahydrofolate [cytosol] + 0.000691 Manganese [cytosol] + 7e-06 Molybdate [cytosol] + 0.013894 Two disacharide linked murein units, pentapeptide crosslinked tetrapeptide (A2pm->D-ala) (middle of chain) [periplasm] + 0.001831 Nicotinamide adenine dinucleotide [cytosol] + 0.000447 Nicotinamide adenine dinucleotide phosphate [cytosol] + 0.013013 Ammonium [cytosol] + 0.000323 Nickel [cytosol] + 0.017868 Phosphatidylethanolamine (dihexadecanoyl, n-C16:0) [cytosol] + 0.045946 Phosphatidylethanolamine (dihexadecanoyl, n-C16:0) [periplasm] + 0.054154 Phosphatidylethanolamine (dihexadec-9enoyl, n-C16:1) [cytosol] + 0.02106 Phosphatidylethanolamine (dihexadec-9enoyl, n-C16:1) [periplasm] + 0.185265 L-Phenylalanine [cytosol] + 0.000223 Protoheme [cytosol] + 0.221055 L-Proline [cytosol] + 0.000223 Pyridoxal 5'-phosphate [cytosol] + 0.000223 Riboflavin [cytosol] + 0.215792 L-Serine [cytosol] + 0.000223 Siroheme [cytosol] + 0.004338 Sulfate [cytosol] + 0.000223 5,6,7,8-Tetrahydrofolate [cytosol] + 0.000223 Thiamine diphosphate [cytosol] + 0.253687 L-Threonine [cytosol] + 0.056843 L-Tryptophan [cytosol] + 0.137896 L-Tyrosine [cytosol] + 5.5e-05 Undecaprenyl diphosphate [cytosol] + 0.144104 UTP [cytosol] + 0.423162 L-Valine [cytosol] + 0.000341 Zinc [cytosol] => 53.95 ADP [cytosol] + 53.95 H+ [cytosol] + 53.9457 Phosphate [cytosol] + 0.773903 Diphosphate [cytosol]